Kinetic measurements of one enzymatic reaction
Bacteroides thetaiotaomicron: glucan 1,4-alpha-glucosidase (EC 3.2.1.3).
  - forward direction; rate law Michaelis-Menten; recombinant; pH 6.5, 37 °C; kcat/Km(p-Nitrophenyl-alpha-D-glucoside) 1.023e+06 M^-1 s^-1, kcat 161 ± 4.5 s^-1, concentration(unknown compound) 2.4e-09 to 1.2e-08 M, Km(p-Nitrophenyl-alpha-D-glucoside) 0.00016 ± 1e-05 M
  - forward direction; rate law Competitive inhibition; recombinant; pH 6.5, 37 °C; Km(p-Nitrophenyl-alpha-D-glucoside) 0.00016 ± 1e-05 M, concentration(unknown compound) 2.4e-09 to 1.2e-08 M, kcat 161 ± 4.5 s^-1, Ki(Acarbose) 1.5e-07 ± 3e-08 M
  - forward direction; rate law Competitive inhibition; recombinant; pH 6.5, 37 °C; Km(p-Nitrophenyl-alpha-D-glucoside) 0.00016 ± 1e-05 M, kcat 161 ± 4.5 s^-1, concentration(unknown compound) 2.4e-09 to 1.2e-08 M, Ki(Tromethamine) 0.0375 ± 0.0011 M
Bacteroides thetaiotaomicron: glucan 1,4-alpha-glucosidase (EC 3.2.1.3), susB (G8JZS4). Source: Divergence of catalytic mechanism within a glycosidase family provides insight into evolution of carbohydrate metabolism by human gut flora (PMID 18848471).
  - forward direction; cofactor Ca2+; rate law Michaelis-Menten; recombinant; pH 6.6, 37 °C; kcat/Km(p-Nitrophenyl-alpha-D-glucoside) 6.2e+05 M^-1 s^-1, Km(p-Nitrophenyl-alpha-D-glucoside) 8.5e-05 ± 9e-06 M, concentration(Ca2+) 0.01 M, concentration(unknown compound) 1e-08 M, concentration(p-Nitrophenyl-alpha-D-glucoside) 2e-05 to 0.001 M, kcat 53 ± 2 s^-1
  - forward direction; cofactor Ca2+
  - forward direction; inhibited by 1-Deoxynojirimycin; cofactor Ca2+; rate law Inhibition; recombinant; pH 6.6, 37 °C; Ki(1-Deoxynojirimycin) 5.9e-05 M, concentration(1-Deoxynojirimycin) 1.5e-05 to 0.0002 M, concentration(p-Nitrophenyl-alpha-D-glucoside) 2.5e-05 M, concentration(Ca2+) 0.01 M, concentration(unknown compound) 2e-09 M
  - forward direction; inhibited by Castanospermine; cofactor Ca2+; rate law Inhibition; recombinant; pH 6.6, 37 °C; concentration(Castanospermine) 1e-05 to 0.00015 M, concentration(Ca2+) 0.01 M, concentration(unknown compound) 2e-09 M, concentration(p-Nitrophenyl-alpha-D-glucoside) 2.5e-05 M, Ki(Castanospermine) 5.9e-05 M
  - forward direction; inhibited by Acarbose; cofactor Ca2+; rate law Inhibition; recombinant; pH 6.6, 37 °C; concentration(Acarbose) 2.5e-08 to 1e-06 M, concentration(Ca2+) 0.01 M, Ki(Acarbose) 1.08e-07 M, concentration(unknown compound) 2e-09 M, concentration(p-Nitrophenyl-alpha-D-glucoside) 2.5e-05 M

Reaction: H2O + p-Nitrophenyl-alpha-D-glucoside <-> beta-D-Glucose + p-Nitrophenol (SABIO-RK)